Quinidine (cpd03937) in ModelSEED biochemistry

formula C20H25N2O2, charge 1, mass 325.0; SMILES C=C[C@H]1C[NH+]2CC[C@@H]1C[C@H]2[C@@H](O)c1ccnc2ccc(OC)cc12; InChIKey LOUPRKONTZGTKE-HBNKYGDPSA-O

Synonyms: (+)-Quinidine; (+)-quinidine; (8R,9S)-quinidine; (R)-(6-methoxyquinolin-4-yl)((3S,4R,7S)-3-vinylquinuclidin-7-yl)methanol; (S)-(6-Methoxy-quinolin-4-yl)-((2R,5R)-5-vinyl-1-aza-bicyclo[2.2.2]oct-2-yl)-methanol; (S)-(6-methoxyquinolin-4-yl)((2R,5R)-5-vinylquinuclidin-2-yl)methanol; 6-methoxy--(5-vinyl-2-quinuclidinyl)-4-quinolinemethanol; alpha-(6-methoxy-4-quinolyl)-5-vinyl-2-quinuclidinemethanol

KEGG C06527; MetaCyc CPD-9846

Formed in:
- NADPH + 3 H+ + H2 + 2 Quinidinone <=> NADP + Quinine + Quinidine (rxn12137)
- NADPH + 2 H+ + Quinidinone <=> NADP + Quinidine (rxn14213)
- NADPH + 5 H+ + 2 Quinidinone <=> NADP + Quinine + Quinidine (rxn25455)
Consumed in:
- 2 NADP + Quinine + Quinidine <=> 2 NADPH + 4 H+ + 2 Quinidinone (rxn47230)